Curated chemical-gene interactions, Comparative Toxicogenomics Database (part 1 of 3)
Organism: Danio rerio

Interactions in context:
- [[Polystyrenes results in increased abundance of the compound] co-treated with [Cadmium Chloride results in increased abundance of Cadmium]] results in decreased expression of BCL2 mRNA (PMID 34968615)
- [Polystyrenes results in increased abundance of the compound] which results in decreased expression of BCL2 mRNA (PMID 34968615)
- [[Polystyrenes results in increased abundance of the compound] co-treated with [Cadmium Chloride results in increased abundance of Cadmium]] results in increased activity of CASP3A protein (PMID 34968615)
- [[Polystyrenes results in increased abundance of the compound] co-treated with [Cadmium Chloride results in increased abundance of Cadmium]] results in increased activity of CASP8 protein (PMID 34968615)
- [[Polystyrenes results in increased abundance of the compound] co-treated with [Cadmium Chloride results in increased abundance of Cadmium]] results in increased expression of CASP8 mRNA (PMID 34968615)
- [Polystyrenes results in increased abundance of the compound] which results in increased expression of CASP8 mRNA (PMID 34968615)
- [[Polystyrenes results in increased abundance of the compound] co-treated with [Cadmium Chloride results in increased abundance of Cadmium]] results in increased activity of CASP9 protein (PMID 34968615)
- [[Polystyrenes results in increased abundance of the compound] co-treated with [Cadmium Chloride results in increased abundance of Cadmium]] results in increased expression of CASP9 mRNA (PMID 34968615)
- [Polystyrenes results in increased abundance of the compound] which results in increased activity of CASP9 protein (PMID 34968615)
- [Polystyrenes results in increased abundance of the compound] which results in increased expression of CASP9 mRNA (PMID 34968615)
- [[Polystyrenes results in increased abundance of the compound analog] which co-treated with Arsenic] results in increased expression of CAT mRNA (PMID 39603049)
- [[Polystyrenes results in increased abundance of the compound] co-treated with [Cadmium Chloride results in increased abundance of Cadmium]] results in decreased activity of CAT protein (PMID 34968615)
- [[Polystyrenes results in increased abundance of the compound] co-treated with [Cadmium Chloride results in increased abundance of Cadmium]] results in decreased expression of GHRA mRNA (PMID 34968615)
- [Polystyrenes results in increased abundance of the compound] which results in decreased expression of GHRA mRNA (PMID 34968615)
- [Cadmium co-treated with [Polypropylenes results in increased abundance of the compound]] results in increased expression of GPX1A mRNA (PMID 39288879)
- [Cadmium co-treated with [Polyvinyl Chloride results in increased abundance of the compound]] results in increased expression of GPX1A mRNA (PMID 39288879)
- [Polypropylenes results in increased abundance of the compound] which results in increased expression of GPX1A mRNA (PMID 39288879)
- [[Polystyrenes results in increased abundance of the compound analog] which co-treated with Arsenic] results in increased expression of GPX1A mRNA (PMID 39603049)
- [Polyvinyl Chloride results in increased abundance of the compound] which results in increased expression of GPX1A mRNA (PMID 39288879)
- [[Polystyrenes results in increased abundance of the compound] co-treated with [Cadmium Chloride results in increased abundance of Cadmium]] results in increased expression of HSP70 mRNA (PMID 34968615)
- [Polystyrenes results in increased abundance of the compound] which results in increased expression of HSP70 mRNA (PMID 34968615)
- [Polystyrenes results in increased abundance of the compound analog] promotes the reaction [[sodium arsenite results in increased abundance of Arsenic] which results in increased expression of HTR1AA mRNA] (PMID 38135083)
- [Polystyrenes results in increased abundance of the compound analog] promotes the reaction [[sodium arsenite results in increased abundance of Arsenic] which results in increased expression of HTR1AB mRNA] (PMID 38135083)
- [Polystyrenes results in increased abundance of the compound analog] promotes the reaction [[sodium arsenite results in increased abundance of Arsenic] which results in decreased expression of HTR1B mRNA] (PMID 38135083)
- [Polystyrenes results in increased abundance of the compound analog] which results in decreased expression of HTR1B mRNA (PMID 38135083)
- [sodium arsenite results in increased abundance of Arsenic] promotes the reaction [[Polystyrenes results in increased abundance of the compound analog] which results in decreased expression of HTR1B mRNA] (PMID 38135083)
- [Polystyrenes results in increased abundance of the compound analog] promotes the reaction [[sodium arsenite results in increased abundance of Arsenic] which results in increased expression of HTR2C mRNA] (PMID 38135083)
- [Polystyrenes results in increased abundance of the compound analog] which results in increased expression of HTR2C mRNA (PMID 38135083)
- [sodium arsenite results in increased abundance of Arsenic] promotes the reaction [[Polystyrenes results in increased abundance of the compound analog] which results in increased expression of HTR2C mRNA] (PMID 38135083)
- [[sodium arsenite results in increased abundance of Arsenic] co-treated with [Polystyrenes results in increased abundance of the compound analog]] results in decreased expression of HTR4 mRNA (PMID 38135083)
- [[Polystyrenes results in increased abundance of the compound] co-treated with [Cadmium Chloride results in increased abundance of Cadmium]] results in decreased expression of IGF1 mRNA (PMID 34968615)
- [Polystyrenes results in increased abundance of the compound] which results in decreased expression of IGF1 mRNA (PMID 34968615)
- [[Polystyrenes results in increased abundance of the compound] co-treated with [Cadmium Chloride results in increased abundance of Cadmium]] results in decreased expression of IGF1RA mRNA (PMID 34968615)
- [Polystyrenes results in increased abundance of the compound] which results in decreased expression of IGF1RA mRNA (PMID 34968615)
- [[Polystyrenes results in increased abundance of the compound] co-treated with [Cadmium Chloride results in increased abundance of Cadmium]] results in decreased expression of IGF1RB mRNA (PMID 34968615)
- [[Polystyrenes results in increased abundance of the compound] co-treated with [Cadmium Chloride results in increased abundance of Cadmium]] results in increased expression of IGFBP1A mRNA (PMID 34968615)
- [Polystyrenes results in increased abundance of the compound] which results in increased expression of IGFBP1A mRNA (PMID 34968615)
- [[Polystyrenes results in increased abundance of the compound] co-treated with [Cadmium Chloride results in increased abundance of Cadmium]] results in decreased expression of IGFBP2B mRNA (PMID 34968615)
- [Polystyrenes results in increased abundance of the compound] which results in decreased expression of IGFBP2B mRNA (PMID 34968615)
- [[Polystyrenes results in increased abundance of the compound] co-treated with [Cadmium Chloride results in increased abundance of Cadmium]] results in decreased expression of IGFBP5A mRNA (PMID 34968615)
- [[Polystyrenes results in increased abundance of the compound] co-treated with [Cadmium Chloride results in increased abundance of Cadmium]] results in decreased expression of IGFBP6A mRNA (PMID 34968615)
- [Polystyrenes results in increased abundance of the compound] which results in decreased expression of IGFBP6A mRNA (PMID 34968615)
- [[Polystyrenes results in increased abundance of the compound] co-treated with [Cadmium Chloride results in increased abundance of Cadmium]] results in decreased expression of IGFBP6B mRNA (PMID 34968615)
- [Polystyrenes results in increased abundance of the compound] which results in decreased expression of IGFBP6B mRNA (PMID 34968615)
- [Cadmium co-treated with [Polypropylenes results in increased abundance of the compound]] results in increased expression of IL1B mRNA (PMID 39288879)
- [Cadmium co-treated with [Polypropylenes results in increased abundance of the compound]] results in increased expression of IL1B protein (PMID 39288879)
- [Cadmium co-treated with [Polyvinyl Chloride results in increased abundance of the compound]] results in increased expression of IL1B mRNA (PMID 39288879)
- [Cadmium co-treated with [Polyvinyl Chloride results in increased abundance of the compound]] results in increased expression of IL1B protein (PMID 39288879)
- [Polypropylenes results in increased abundance of the compound] which results in increased expression of IL1B mRNA (PMID 39288879)
- [Polyvinyl Chloride results in increased abundance of the compound] which results in increased expression of IL1B mRNA (PMID 39288879)
- [[Polystyrenes results in increased abundance of the compound] co-treated with [Cadmium Chloride results in increased abundance of Cadmium]] results in increased expression of KEAP1B mRNA (PMID 34968615)
- [Polystyrenes results in increased abundance of the compound analog] promotes the reaction [[sodium arsenite results in increased abundance of Arsenic] which results in decreased activity of MAO protein] (PMID 38135083)
- [Polystyrenes results in increased abundance of the compound analog] promotes the reaction [[sodium arsenite results in increased abundance of Arsenic] which results in decreased expression of MAO mRNA] (PMID 38135083)
- [Polystyrenes results in increased abundance of the compound analog] which results in decreased expression of MAO mRNA (PMID 38135083)
- [sodium arsenite results in increased abundance of Arsenic] promotes the reaction [[Polystyrenes results in increased abundance of the compound analog] which results in decreased expression of MAO mRNA] (PMID 38135083)
- [[Polystyrenes results in increased abundance of the compound] co-treated with [Cadmium Chloride results in increased abundance of Cadmium]] results in increased expression of MT2 mRNA (PMID 34968615)
- [Polystyrenes results in increased abundance of the compound] which results in increased expression of MT2 mRNA (PMID 34968615)
- [[Polystyrenes results in increased abundance of the compound] co-treated with [Cadmium Chloride results in increased abundance of Cadmium]] results in increased expression of NFE2L2A mRNA (PMID 34968615)
- [Polystyrenes results in increased abundance of the compound] which results in increased expression of NFE2L2A mRNA (PMID 34968615)
- [[Polystyrenes results in increased abundance of the compound analog] which co-treated with Arsenic] results in increased expression of SOD1 mRNA (PMID 39603049)
- [[Polystyrenes results in increased abundance of the compound] co-treated with [Cadmium Chloride results in increased abundance of Cadmium]] results in increased expression of SOD1 mRNA (PMID 34968615)
- [Polystyrenes results in increased abundance of the compound] which results in increased expression of SOD1 mRNA (PMID 34968615)
- [Polystyrenes results in increased abundance of the compound analog] promotes the reaction [Arsenic results in increased expression of SOD2 mRNA] (PMID 39603049)
- [[Polystyrenes results in increased abundance of the compound] co-treated with [Cadmium Chloride results in increased abundance of Cadmium]] results in decreased activity of SOD2 protein (PMID 34968615)
- [Cadmium co-treated with [Polypropylenes results in increased abundance of the compound]] results in increased expression of TNFA protein (PMID 39288879)
- [Cadmium co-treated with [Polyvinyl Chloride results in increased abundance of the compound]] results in increased expression of TNFA protein (PMID 39288879)
- [Polypropylenes results in increased abundance of the compound] which results in increased expression of TNFA protein (PMID 39288879)
- [Polyvinyl Chloride results in increased abundance of the compound] which results in increased expression of TNFA protein (PMID 39288879)
- [Polystyrenes results in increased abundance of the compound analog] promotes the reaction [[sodium arsenite results in increased abundance of Arsenic] which results in decreased expression of TPH1A mRNA] (PMID 38135083)
- [Polystyrenes results in increased abundance of the compound analog] which results in decreased expression of TPH1A mRNA (PMID 38135083)
- [sodium arsenite results in increased abundance of Arsenic] promotes the reaction [[Polystyrenes results in increased abundance of the compound analog] which results in decreased expression of TPH1A mRNA] (PMID 38135083)
- [Polystyrenes results in increased abundance of the compound analog] promotes the reaction [[sodium arsenite results in increased abundance of Arsenic] which results in decreased expression of TPH1B mRNA] (PMID 38135083)
- [Polystyrenes results in increased abundance of the compound analog] which results in decreased expression of TPH1B mRNA (PMID 38135083)
- [sodium arsenite results in increased abundance of Arsenic] promotes the reaction [[Polystyrenes results in increased abundance of the compound analog] which results in decreased expression of TPH1B mRNA] (PMID 38135083)
- [Polystyrenes results in increased abundance of the compound analog] promotes the reaction [[sodium arsenite results in increased abundance of Arsenic] which results in decreased expression of TPH2 mRNA] (PMID 38135083)
- [Polystyrenes results in increased abundance of the compound analog] which results in decreased expression of TPH2 mRNA (PMID 38135083)
- [sodium arsenite results in increased abundance of Arsenic] promotes the reaction [[Polystyrenes results in increased abundance of the compound analog] which results in decreased expression of TPH2 mRNA] (PMID 38135083)

Effects on cell and tissue processes:
- [Cadmium Chloride results in increased abundance of Cadmium] promotes the reaction [[Polystyrenes results in increased abundance of the compound] which results in decreased antioxidant activity], in Embryo, Nonmammalian (PMID 34968615)
- [Polystyrenes results in increased abundance of the compound] which results in decreased antioxidant activity, in Embryo, Nonmammalian (PMID 34968615)
- [Polypropylenes results in increased abundance of the compound] which affects cadmium ion homeostasis, in Intestines (PMID 39288879)
- [[Polypropylenes results in increased abundance of the compound] which affects cadmium ion homeostasis] which results in increased abundance of Cadmium, in Intestines (PMID 39288879)
- [Polystyrenes results in increased abundance of the compound analog] promotes the reaction [[[sodium arsenite results in increased abundance of Arsenic] which results in increased detection of oxidative stress] which results in increased abundance of Reactive Oxygen Species], in Intestines (PMID 38135083)
- [Polystyrenes results in increased abundance of the compound analog] which results in increased detection of oxidative stress, in Intestines (PMID 38135083)
- [[Polystyrenes results in increased abundance of the compound analog] which results in increased detection of oxidative stress] which results in decreased abundance of Glutathione, in Intestines (PMID 38135083)
- [[Polystyrenes results in increased abundance of the compound analog] which results in increased detection of oxidative stress] which results in increased abundance of Reactive Oxygen Species, in Intestines (PMID 38135083)
- [[sodium arsenite results in increased abundance of Arsenic] co-treated with [Polystyrenes results in increased abundance of the compound analog]] results in increased detection of oxidative stress, in Intestines (PMID 38135083)
- [[[sodium arsenite results in increased abundance of Arsenic] co-treated with [Polystyrenes results in increased abundance of the compound analog]] results in increased detection of oxidative stress] which results in decreased abundance of Glutathione, in Intestines (PMID 38135083)
- [[[sodium arsenite results in increased abundance of Arsenic] co-treated with [Polystyrenes results in increased abundance of the compound analog]] results in increased detection of oxidative stress] which results in increased abundance of Malondialdehyde, in Intestines (PMID 38135083)
- [sodium arsenite results in increased abundance of Arsenic] promotes the reaction [[[Polystyrenes results in increased abundance of the compound analog] which results in increased detection of oxidative stress] which results in increased abundance of Reactive Oxygen Species], in Intestines (PMID 38135083)
- [Polystyrenes results in increased abundance of the compound analog] inhibits the reaction [[Arsenic affects fatty acid metabolic process] which results in increased abundance of alpha-Linolenic Acid], in Intestines (PMID 39603049)
- [Polystyrenes results in increased abundance of the compound analog] inhibits the reaction [[Arsenic affects fatty acid metabolic process] which results in increased abundance of Arachidonic Acid], in Intestines (PMID 39603049)
- [Polystyrenes results in increased abundance of the compound analog] inhibits the reaction [[Arsenic affects fatty acid metabolic process] which results in increased abundance of Butyric Acid], in Intestines (PMID 39603049)
- [Polystyrenes results in increased abundance of the compound analog] inhibits the reaction [[Arsenic affects fatty acid metabolic process] which results in increased abundance of decanoic acid], in Intestines (PMID 39603049)
- [Polystyrenes results in increased abundance of the compound analog] inhibits the reaction [[Arsenic affects fatty acid metabolic process] which results in increased abundance of Docosahexaenoic Acids], in Intestines (PMID 39603049)
- [Polystyrenes results in increased abundance of the compound analog] inhibits the reaction [[Arsenic affects fatty acid metabolic process] which results in increased abundance of Eicosapentaenoic Acid], in Intestines (PMID 39603049)
- [Polystyrenes results in increased abundance of the compound analog] inhibits the reaction [[Arsenic affects fatty acid metabolic process] which results in increased abundance of gamma-Linolenic Acid], in Intestines (PMID 39603049)
- [Polystyrenes results in increased abundance of the compound analog] inhibits the reaction [[Arsenic affects fatty acid metabolic process] which results in increased abundance of Linoleic Acid], in Intestines (PMID 39603049)
- [Polystyrenes results in increased abundance of the compound analog] inhibits the reaction [[Arsenic affects fatty acid metabolic process] which results in increased abundance of Myristic Acid], in Intestines (PMID 39603049)
- [[Polystyrenes results in increased abundance of the compound analog] which co-treated with Arsenic] affects glutathione metabolic process, in Intestines (PMID 39603049)
- [[[Polystyrenes results in increased abundance of the compound analog] which co-treated with Arsenic] affects glutathione metabolic process] which results in decreased abundance of Glutathione, in Intestines (PMID 39603049)
- [[Polystyrenes results in increased abundance of the compound analog] which co-treated with Arsenic] results in decreased glutathione peroxidase activity, in Intestines (PMID 39603049)
- [[Polystyrenes results in increased abundance of the compound analog] which co-treated with Arsenic] results in increased glutathione transferase activity, in Intestines (PMID 39603049)
- [the compound results in increased abundance of Polystyrenes] which results in decreased larval locomotory behavior, in Embryo, Nonmammalian (PMID 39921884)
- [Polystyrenes results in increased abundance of the compound analog] inhibits the reaction [[Arsenic affects lipid metabolic process] which results in increased abundance of ganosporeric acid A], in Intestines (PMID 39603049)
- [Cadmium co-treated with [Polypropylenes results in increased abundance of the compound]] results in increased lipid oxidation, in Intestines (PMID 39288879)
- [[Cadmium co-treated with [Polypropylenes results in increased abundance of the compound]] results in increased lipid oxidation] which results in increased abundance of Malondialdehyde, in Intestines (PMID 39288879)
- [Cadmium co-treated with [Polyvinyl Chloride results in increased abundance of the compound]] results in increased lipid oxidation, in Intestines (PMID 39288879)
- [[Cadmium co-treated with [Polyvinyl Chloride results in increased abundance of the compound]] results in increased lipid oxidation] which results in increased abundance of Malondialdehyde, in Intestines (PMID 39288879)
- [Polystyrenes results in increased abundance of the compound analog] promotes the reaction [[Arsenic results in increased lipid oxidation] which results in increased abundance of Malondialdehyde], in Intestines (PMID 39603049)
- [[Polystyrenes results in increased abundance of the compound] co-treated with [Cadmium Chloride results in increased abundance of Cadmium]] results in increased lipid oxidation, in Embryo, Nonmammalian (PMID 34968615)
- [[sodium arsenite results in increased abundance of Arsenic] co-treated with [Polystyrenes results in increased abundance of the compound analog]] affects locomotory exploration behavior (PMID 38135083)
- [Cadmium co-treated with [Polypropylenes results in increased abundance of the compound]] affects metabolic process, in Intestines (PMID 39288879)
- [[Cadmium co-treated with [Polypropylenes results in increased abundance of the compound]] affects metabolic process] which results in decreased abundance of 11,12-epoxy-5,8,14-eicosatrienoic acid, in Intestines (PMID 39288879)
- [[Cadmium co-treated with [Polypropylenes results in increased abundance of the compound]] affects metabolic process] which results in decreased abundance of 13-hydroxyoctadecatrienic acid, in Intestines (PMID 39288879)
- [[Cadmium co-treated with [Polypropylenes results in increased abundance of the compound]] affects metabolic process] which results in decreased abundance of 1-methylguanosine, in Intestines (PMID 39288879)
- [[Cadmium co-treated with [Polypropylenes results in increased abundance of the compound]] affects metabolic process] which results in decreased abundance of 2-Aminoadipic Acid, in Intestines (PMID 39288879)
- [[Cadmium co-treated with [Polypropylenes results in increased abundance of the compound]] affects metabolic process] which results in decreased abundance of 2'-deoxyadenosine, in Intestines (PMID 39288879)
- [[Cadmium co-treated with [Polypropylenes results in increased abundance of the compound]] affects metabolic process] which results in decreased abundance of 7-ketolithocholic acid, in Intestines (PMID 39288879)
- [[Cadmium co-treated with [Polypropylenes results in increased abundance of the compound]] affects metabolic process] which results in decreased abundance of Acetylcarnitine, in Intestines (PMID 39288879)
- [[Cadmium co-treated with [Polypropylenes results in increased abundance of the compound]] affects metabolic process] which results in decreased abundance of acetyl tert-butyl dimethylindan, in Intestines (PMID 39288879)
- [[Cadmium co-treated with [Polypropylenes results in increased abundance of the compound]] affects metabolic process] which results in decreased abundance of Chenodeoxycholic Acid, in Intestines (PMID 39288879)
- [[Cadmium co-treated with [Polypropylenes results in increased abundance of the compound]] affects metabolic process] which results in decreased abundance of Cholecalciferol, in Intestines (PMID 39288879)
- [[Cadmium co-treated with [Polypropylenes results in increased abundance of the compound]] affects metabolic process] which results in decreased abundance of Cholic Acid, in Intestines (PMID 39288879)
- [[Cadmium co-treated with [Polypropylenes results in increased abundance of the compound]] affects metabolic process] which results in decreased abundance of Citrulline, in Intestines (PMID 39288879)
- [[Cadmium co-treated with [Polypropylenes results in increased abundance of the compound]] affects metabolic process] which results in decreased abundance of Deoxycholic Acid, in Intestines (PMID 39288879)
- [[Cadmium co-treated with [Polypropylenes results in increased abundance of the compound]] affects metabolic process] which results in decreased abundance of D-ribono-1,4-lactone, in Intestines (PMID 39288879)
- [[Cadmium co-treated with [Polypropylenes results in increased abundance of the compound]] affects metabolic process] which results in decreased abundance of Enrofloxacin, in Intestines (PMID 39288879)
- [[Cadmium co-treated with [Polypropylenes results in increased abundance of the compound]] affects metabolic process] which results in decreased abundance of gamma-Aminobutyric Acid, in Intestines (PMID 39288879)
- [[Cadmium co-treated with [Polypropylenes results in increased abundance of the compound]] affects metabolic process] which results in decreased abundance of gluconic acid, in Intestines (PMID 39288879)
- [[Cadmium co-treated with [Polypropylenes results in increased abundance of the compound]] affects metabolic process] which results in decreased abundance of glutamyl-glutamic acid, in Intestines (PMID 39288879)
- [[Cadmium co-treated with [Polypropylenes results in increased abundance of the compound]] affects metabolic process] which results in decreased abundance of hexanoylcarnitine, in Intestines (PMID 39288879)
- [[Cadmium co-treated with [Polypropylenes results in increased abundance of the compound]] affects metabolic process] which results in decreased abundance of indol-3-yl pyruvic acid, in Intestines (PMID 39288879)
- [[Cadmium co-treated with [Polypropylenes results in increased abundance of the compound]] affects metabolic process] which results in decreased abundance of indole-3-lactic acid, in Intestines (PMID 39288879)
- [[Cadmium co-treated with [Polypropylenes results in increased abundance of the compound]] affects metabolic process] which results in decreased abundance of Lysine, in Intestines (PMID 39288879)
- [[Cadmium co-treated with [Polypropylenes results in increased abundance of the compound]] affects metabolic process] which results in decreased abundance of malic acid, in Intestines (PMID 39288879)
- [[Cadmium co-treated with [Polypropylenes results in increased abundance of the compound]] affects metabolic process] which results in decreased abundance of N-acetylhistidine, in Intestines (PMID 39288879)
- [[Cadmium co-treated with [Polypropylenes results in increased abundance of the compound]] affects metabolic process] which results in decreased abundance of N-acetylmethionine, in Intestines (PMID 39288879)
- [[Cadmium co-treated with [Polypropylenes results in increased abundance of the compound]] affects metabolic process] which results in decreased abundance of N-acetylphenylalanine, in Intestines (PMID 39288879)
- [[Cadmium co-treated with [Polypropylenes results in increased abundance of the compound]] affects metabolic process] which results in decreased abundance of Niacin, in Intestines (PMID 39288879)
- [[Cadmium co-treated with [Polypropylenes results in increased abundance of the compound]] affects metabolic process] which results in decreased abundance of N-lactoyl-phenylalanine, in Intestines (PMID 39288879)
- [[Cadmium co-treated with [Polypropylenes results in increased abundance of the compound]] affects metabolic process] which results in decreased abundance of octopine, in Intestines (PMID 39288879)
- [[Cadmium co-treated with [Polypropylenes results in increased abundance of the compound]] affects metabolic process] which results in decreased abundance of Ornithine, in Intestines (PMID 39288879)
- [[Cadmium co-treated with [Polypropylenes results in increased abundance of the compound]] affects metabolic process] which results in decreased abundance of Prostaglandin D2, in Intestines (PMID 39288879)

Compound: Microplastics (MeSH D000080545)
